Organism: Methanococcus maripaludis (strain C7 / ATCC BAA-1331)

Sub-pathway: GMP from XMP (L-Gln route)
Step 1 of 1: GMP synthase [glutamine-hydrolyzing] subunit A, gene guaAA (MmarC7_0690), UniProt A6VH31, EC 6.3.5.2
  XMP + L-glutamine + ATP + H2O = GMP + L-glutamate + AMP + diphosphate + 2 H(+) [RHEA:11680]
  Evidence for the pathway: by sequence model
Step 1 of 1: GMP synthase [glutamine-hydrolyzing] subunit B, gene guaAB (MmarC7_0142), UniProt A6VFI6, EC 6.3.5.2
  XMP + L-glutamine + ATP + H2O = GMP + L-glutamate + AMP + diphosphate + 2 H(+) [RHEA:11680]
  Evidence for the pathway: by sequence model

Pathway: GMP biosynthesis (purine metabolism) in Methanococcus maripaludis (strain C7 / ATCC BAA-1331).
